MNXR113768: UDP-alpha-D-kanosamine:paromamine 1-alpha-D-kanosaminyltransferase

Reaction: UDP + H(+) + kanamycin C = paromamine + UDP-alpha-D-kanosamine
Mass and charge balanced.
Compounds:
- UDP (MNXM1102128; chebi:58223), C9H11N2O12P2, charge -3, SMILES O=C1C=CN([C@@H]2O[C@H](COP(=O)([O-])OP(=O)([O-])[O-])[C@@H](O)[C@H]2O)C(=O)N1
- H(+) (MNXM1; mnx:PROTON), H, charge 1, SMILES [H+]
- kanamycin C (MNXM58922; chebi:72755), C18H40N4O11, charge 4, SMILES [NH3+][C@@H]1[C@@H](O)[C@@H](O[C@@H]2[C@@H](O)[C@H](O[C@H]3O[C@H](CO)[C@@H](O)[C@H](O)[C@H]3[NH3+])[C@@H]([NH3+])C[C@H]2[NH3+])O[C@H](CO)[C@H]1O
- paromamine (MNXM12586; chebi:65015), C12H28N3O7, charge 3, SMILES [NH3+][C@H]1[C@@H](O[C@H]2[C@H](O)[C@@H](O)[C@H]([NH3+])C[C@@H]2[NH3+])O[C@H](CO)[C@@H](O)[C@@H]1O
- UDP-alpha-D-kanosamine (MNXM5979; chebi:71964), C15H24N3O16P2, charge -1, SMILES [NH3+][C@@H]1[C@@H](O)[C@@H](OP(=O)([O-])OP(=O)([O-])OC[C@H]2O[C@@H](N3C=CC(=O)NC3=O)[C@H](O)[C@@H]2O)O[C@H](CO)[C@H]1O
EC numbers: 2.4.1.-; 2.4.1.301 (2'-deamino-2'-hydroxyneamine 1-alpha-D-kanosaminyltransferase)

The same reaction in each source database:
- KEGG R10426 (UDP-alpha-D-kanosamine:paromamine 1-alpha-D-kanosaminyltransferase): UDP-kanosamine + Paromamine <=> UDP + Kanamycin C
- MetaCyc RXN-13145: paromamine + UDP-alpha-D-kanosamine => kanamycin C + UDP + H+
- Rhea 35787: paromamine + UDP-alpha-D-kanosamine = kanamycin C + UDP + H(+)
- ModelSEED rxn23418 (paromamine kanosaminyltransferase; RXN-13145.c; UDP-alpha-D-kanosamine:paromamine 1-alpha-D-kanosaminyltransferase): Paromamine + UDP-kanosamine = UDP + Kanamycin C
